EC 7.1.1.6: plastoquinol--plastocyanin reductase

Reaction catalysed:
- 2 oxidized [plastocyanin] + a plastoquinol + 2 H(+)(in) = 2 reduced [plastocyanin] + a plastoquinone + 4 H(+)(out)
Other names: cytochrome b6f complex
Comments:
- Contains two b-type cytochromes, two c-type cytochromes (cn and f), and a [2Fe-2S] Rieske cluster.
- The enzyme plays a key role in photosynthesis, transferring electrons from photosystem II (EC 1.10.3.9) to photosystem I (EC 1.97.1.12).
- Cytochrome c-552 can act as acceptor instead of plastocyanin, but more slowly.
- In chloroplasts, protons are translocated through the thylakoid membrane from the lumen to the stroma.
- The mechanism occurs through the Q cycle as in EC 7.1.1.8 (complex III) and involves electron bifurcation.
- Formerly EC 1.10.9.1 and EC 1.10.99.1.
Class: Translocases (EC 7.-.-.-) > Catalysing the translocation of hydrons (EC 7.1.-.-) > Hydron translocation or charge separation linked to oxidoreductase reactions (EC 7.1.1.-)
Rhea reactions: 2 oxidized [plastocyanin] + a plastoquinol + 2 H(+)(in) = 2 reduced [plastocyanin] + a plastoquinone + 4 H(+)(out) (RHEA:22148)
Cofactors recorded on its proteins: [2Fe-2S] cluster (55)

Swiss-Prot proteins (55 in 49 organisms):
- Arabidopsis thaliana (Mouse-ear cress): petC (Q9ZR03)
- Bigelowiella natans (Pedinomonas minutissima) (Chlorarachnion sp. (strain CCMP621)): petC (Q7XYM4)
- Chlamydomonas reinhardtii (Chlamydomonas smithii): petC (P49728)
- Chlorobaculum tepidum (strain ATCC 49652 / DSM 12025 / NBRC 103806 / TLS) (Chlorobium tepidum): petC (Q9F722)
- Chlorobaculum thiosulfatiphilum (Chlorobium limicola f.sp. thiosulfatophilum): petC (Q46136)
- Cyanophora paradoxa: petC-1 (Q5CC93), petC-2 (Q5CC92)
- Cyanothece sp. (strain PCC 7425 / ATCC 29141): petC (B8HNR1)
- Desmonostoc sp. (strain PCC 7906) (Nostoc sp. (strain PCC 7906)): petC (P14698)
- Fritillaria agrestis (Stinkbells): petC (O49078)
- Gloeobacter violaceus (strain ATCC 29082 / PCC 7421): petC (Q7NCE1)
- Mastigocladus laminosus (Fischerella sp.): petC (P83794)
- Microcystis aeruginosa (strain NIES-843 / IAM M-2473): petC (B0JXB7)
- Nicotiana tabacum (Common tobacco): petC1 (P30361), petC2 (Q02585)
- Nostoc punctiforme (strain ATCC 29133 / PCC 73102): petC (B2J3K2)
- Nostoc sp. (strain PCC 7120 / SAG 25.82 / UTEX 2576): petC1 (Q93SX0), petC2 (Q93SW8), petC3 (P70758)
- Oryza sativa subsp. japonica (Rice): petC (Q69S39)
- Parasynechococcus marenigrum (strain WH8102): petC (Q7U566)
- Picosynechococcus sp. (strain ATCC 27264 / PCC 7002 / PR-6) (Agmenellum quadruplicatum): petC (P26292)
- Pisum sativum (Garden pea) (Lathyrus oleraceus): petC (P26291)
- Prochlorococcus marinus (strain AS9601): petC (A2BPU5)
- Prochlorococcus marinus (strain MIT 9211): petC (A9BE84)
- Prochlorococcus marinus (strain MIT 9215): petC (A8G3H7)
- Prochlorococcus marinus (strain MIT 9301): petC (A3PBI5)
- Prochlorococcus marinus (strain MIT 9303): petC (A2C7F6)
- Prochlorococcus marinus (strain MIT 9312): petC (Q31C72)
- Prochlorococcus marinus (strain MIT 9313): petC (Q7V654)
- Prochlorococcus marinus (strain MIT 9515): petC (A2BVC4)
- Prochlorococcus marinus (strain NATL1A): petC (A2C0R9)
- Prochlorococcus marinus (strain NATL2A): petC (Q46GW1)
- Prochlorococcus marinus (strain SARG / CCMP1375 / SS120): petC (Q7VDC0)
- Prochlorococcus marinus subsp. pastoris (strain CCMP1986 / NIES-2087 / MED4): petC (Q7V2L4)
- Solanum tuberosum (Potato): petC (Q69GY7)
- Spinacia oleracea (Spinach): petC (P08980)
- Synechococcus elongatus: petC (P0C8N7)
- Synechococcus elongatus (strain ATCC 33912 / PCC 7942 / FACHB-805) (Anacystis nidulans R2): petC (Q31NV7)
- Synechococcus sp. (strain ATCC 27144 / PCC 6301 / SAUG 1402/1) (Anacystis nidulans): petC (Q5N5B0)
- Synechococcus sp. (strain CC9311): petC (Q0I872)
- Synechococcus sp. (strain CC9605): petC (Q3ALY0)
- Synechococcus sp. (strain CC9902): petC (Q3AWL7)
- Synechococcus sp. (strain JA-2-3B'a(2-13)) (Cyanobacteria bacterium Yellowstone B-Prime): petC (Q2JL39)
- Synechococcus sp. (strain JA-3-3Ab) (Cyanobacteria bacterium Yellowstone A-Prime): petC (Q2JUP1)
- Synechococcus sp. (strain RCC307): petC (A5GRU8)
- Synechococcus sp. (strain WH7803): petC (A5GMW1)
- Synechocystis sp. (strain ATCC 27184 / PCC 6803 / Kazusa): petC1 (P26290), petC2 (P74714)
- Thermosynechococcus vestitus (strain NIES-2133 / IAM M-273 / BP-1): petC (P0C8N8)
- Trichodesmium erythraeum (strain IMS101): petC (Q114L6)
- Trichormus variabilis (strain ATCC 29413 / PCC 7937) (Anabaena variabilis): petC (Q9L3P9), petC2 (Q93SW6)
- Triticum aestivum (Wheat): petC (Q7X9A6)
- Volvox carteri (Green alga): petC (Q9SBN3)
